Organism: Homo sapiens
Source: PhosphoSitePlus regulatory sites

Modified sites with a known effect (1):
- S709 phosphorylation: PVRRRLKsEDELRPE | function: receptor recycling, induced | PMID 33407999

Protein: REPS1 (RALBP1 associated Eps domain containing 1)
Protein type: Vesicle
UniProt: Q96D71
